RBPMS (Homo sapiens): relations recorded in Comparative Toxicogenomics Database
Pathway Commons computed the links between genes from records about chemicals. Many just mean that two genes share a chemical or a treatment in the cited papers.

RBPMS has its expression controlled by FGF2 [PMID 37664457]; INS [PMID 28628672]; NOG [PMID 27188386]; TGFB1 [PMID 30165855].
RBPMS is affected by 1,1,1-Trichloro-2-(o-chlorophenyl)-2-(p-chlorophenyl)ethane [PMID 18204070]; 17beta-estradiol [PMID 30165855]; 2,3-dimethoxynaphthalene-1,4-dione [PMID 17547211]; 3-isobutyl-1-methyl-7H-xanthine [PMID 28628672]; 4,4'-sulfonyldiphenol [PMID 28628672]; Arsenic [PMID 25304211]; Arsenic Trioxide [PMID 20458559]; Mercury [PMID 17547211]; N(alpha)-methyl-L-tryptophan [PMID 31054353]; N-nitrosodimethylamine [PMID 17547211]; Selenium [PMID 19244175]; Vitamin E [PMID 19244175]; aflatoxin B1 [PMID 27153756]; all-trans-retinoic acid [PMID 20488242, 21934132, 23724009]; amiodarone [PMID 19774075]; antimony(0) [PMID 17547211]; arsenite(3-) [PMID 23974009]; benzo[a]pyrene [PMID 27901495]; bisphenol A [PMID 31601247, 37567409]; bisphenol F [PMID 28628672]; butanal [PMID 26079696]; cisplatin [PMID 19561079, 22023808]; cobalt dichloride [PMID 19376846]; cyclophosphamide [PMID 17403535]; cyclosporin A [PMID 19770486, 27989131].
RBPMS is affected by dexamethasone [PMID 28628672]; dicrotophos [PMID 28302478]; dipotassium bis[mu-tartrato(4-)]diantimonate(2-) trihydrate [PMID 17547211]; dorsomorphin [PMID 27188386]; doxorubicin [PMID 16404146]; entinostat [PMID 26272509, 27188386]; fonofos [PMID 22847954]; fulvestrant [PMID 31601247]; hydrogen peroxide [PMID 20044591]; indometacin [PMID 28628672]; isotretinoin [PMID 20436886]; methylmercury chloride [PMID 23179753, 26272509, 27188386, 28001369]; parathion [PMID 22847954]; ribonucleotide; tamoxifen [PMID 14699072, 17555576]; terbufos [PMID 22847954]; trichostatin A [PMID 24935251]; valproic acid [PMID 25979313, 26272509, 27188386, 29154799].